MNXR154341: Acyl-CoA dehydrogenase (16:2(7Z,10Z))

Reaction: (2E,7Z,10Z)-hexadecatrienoyl-CoA + FADH2 = (7Z,10Z)-hexadecadienoyl-CoA + FAD
Not balanced or not checked.
Compounds:
- (2E,7Z,10Z)-hexadecatrienoyl-CoA (MNXM1093107; biggM:hd2710coa)
- FADH2 (MNXM1105762; chebi:58307), C27H33N9O15P2, charge -2, SMILES CC1=CC2=C(C=C1C)N(C[C@H](O)[C@H](O)[C@H](O)COP(=O)([O-])OP(=O)([O-])OC[C@H]1O[C@@H](N3C=NC4=C3N=CN=C4N)[C@H](O)[C@@H]1O)C1=C(N2)C(=O)NC(=O)N1
- (7Z,10Z)-hexadecadienoyl-CoA (MNXM1093125; biggM:hd710coa)
- FAD (MNXM1364149; chebi:57692), C27H33N9O15P2, charge 0, SMILES CC1=CC2=C(C=C1C)N(C[C@H](O)[C@H](O)[C@H](O)COP(=O)(O)OP(=O)(O)OC[C@H]1O[C@@H](N3C=NC4=C3N=CN=C4N)[C@H](O)[C@@H]1O)C1=NC(=O)NC(=O)C1=N2

The same reaction in each source database:
- BiGG ACOADH162_7Z10Z_m (Acyl-CoA dehydrogenase (16:2(7Z,10Z))): Flavin adenine dinucleotide reduced + (2E,7Z,10Z)-hexadecatrienoyl-CoA = Flavin adenine dinucleotide oxidized + (7Z,10Z)-hexadecadienoyl-CoA
